Pathway figure: Reprogramming of non-genomic estrogen signaling by the stemness factor SOX2 enhances the tumor-initiating capacity of breast cancer cells
Paper: Reprogramming of non-genomic estrogen signaling by the stemness factor SOX2 enhances the tumor-initiating capacity of breast cancer cells. Alejandro Vazquez-Martin, et al. Cell Cycle. 2013 Nov 15;12(22):3471-3477. PMC3906332, F4
Text mining of the figure suggests these Homo sapiens genes: SOX2, INSR, MTOR

Caption: Figure 4. Reprogramming of non-genomic estrogen signaling by SOX2: A new driver of breast cancer stem-like cellular states with tumor-initiating capacity. SOX2 overexpression confers a tumor-initiating advantage to ERα-positive MCF-7 breast cancer cells in an estrogen-dependent manner, i.e. when s.c. injected into ovariectomized nude mice implanted with estrogen pellets, SOX2-overexpressing MCF-7/Rep cells formed more and larger tumors than MCF-7 parental cells, which mostly failed to produce tumor outgrowths in the absence of Matrigel. The previously unrecognized ability of the stemness factor SOX2 to promote estrogen-dependent tumorigenesis of ERα-positive breast cancer cells appears to depend on the activation of non-genomic estrogen signaling. E2 activates nuclear ERα (genomic pathway) and ERα in or near the membrane (non-genomic pathway). Membrane-associated ERα associates with growth factor signaling components (e.g., EGFR/HER2, INSR, IGF-1R), thus allowing E2 to activate the growth factor signaling by activating key molecules such as PI3K or Ras and downstream molecules such as AKT, mTOR, MEK, and MAPK. The crosstalk between the non-genomic estrogen signaling and the growth factor signaling is bidirectional, because a variety of kinases including MAPKs, AKT, and mTOR coordinately regulate the phosphorylation of specific sites of the ERα, leading to ligand (E2)-independent ERα activation. Moreover, phosphorylation of ERα co-regulatory proteins by growth factor kinases regulates the ERα signaling pathway to enhance the nuclear genomic ERα-mediated response. Our findings strongly suggest that reprogramming of non-genomic estrogen signaling by the stemness factor SOX2 is a key molecular feature that determines the tumor-initiating capacity of breast cancer stem-like cellular states.
